Organism: Burkholderia phymatum STM815
Source: RegPrecise 3
Regulator type: Transcription factor
Regulation mode: repressor
Size: 2 genes in 1 operons
Method: comparative genomics reconstruction; positions are relative to the first gene's start codon

Regulated operons:
Operon nrdA-nrdB
  Sites: ACACTATACTTCGTGC at -351 (score 5.1); GCACAAGATGTAGTGT at -320 (score 4.9)
  nrdA (Bphy_2639): Ribonucleotide reductase of class Ia (aerobic), alpha subunit (EC 1.17.4.1)
  nrdB (Bphy_2638): Ribonucleotide reductase of class Ia (aerobic), beta subunit (EC 1.17.4.1)

Regulon: NrdR regulon
Biological process: Deoxyribonucleotide biosynthesis
Effector: Deoxyribonucleotides
Regulator family: NrdR
Regulator locus tag: Bphy_2448
Regulog: NrdR - Burkholderia
